Bile acid-CoA:amino acid N-acyltransferase (gene BAAT, UniProt Q91X34, HMDBP12668); also called BACAT, BAT, Bile acid-CoA thioesterase, Choloyl-CoA hydrolase, Glycine N-choloyltransferase, Long-chain fatty-acyl-CoA hydrolase

Organism: Mus musculus
EC: 2.3.1.65, 3.1.2.27, 3.1.2.2
Specific function: Catalyzes the amidation of bile acids (BAs) with the amino acid taurine (PubMed:9215542). Selective for taurine conjugation of cholyl CoA and only taurine-conjugated BAs are found in bile (PubMed:9215542). Amidation of BAs in the liver with taurine prior to their excretion into bile is an important biochemical event in bile acid metabolism (By similarity). This conjugation (or amidation) plays several important biological roles in that it promotes the secretion of BAs and cholesterol into bile and increases the detergent properties of BAs in the intestine, which facilitates lipid and vitamin absorption (By similarity). May also act as an acyl-CoA thioesterase that regulates intracellular levels of free fatty acids (By similarity). In vitro, catalyzes the hydrolysis of long- and very long-chain saturated acyl-CoAs to the free fatty acid and coenzyme A (CoASH), and conjugates glycine to these acyl-CoAs (By similarity).
Domains: BAAT_C (PF08840), Bile_Hydr_Trans (PF04775)

Reactions
reaction R03718 (experimental data)
reaction R03720 (experimental data)
reaction R08744 (experimental data)
reaction R08745 (experimental data)

Associated metabolites
Bile acid

Pathways
Bile secretion (map04976); Biosynthesis of unsaturated fatty acids (map01040); Peroxisome (map04146); Primary bile acid biosynthesis (map00120); Taurine and hypotaurine metabolism (map00430)

Gene Ontology
Biological process: bile acid biosynthetic process; fatty acid metabolic process; liver development; acyl-CoA metabolic process; bile acid metabolic process; organ regeneration; bile acid conjugation; glycine metabolic process; taurine metabolic process
Cellular component: cytosol; peroxisome
Molecular function: acyl-CoA hydrolase activity; palmitoyl-CoA hydrolase activity; choloyl-CoA hydrolase activity; medium-chain acyl-CoA hydrolase activity; glycine N-choloyltransferase activity; N-acyltransferase activity; very long chain acyl-CoA hydrolase activity; carboxylic ester hydrolase activity; myristoyl-CoA hydrolase activity; long-chain acyl-CoA hydrolase activity

References
PMID 15489334, PMID 12810727, PMID 16141072, PMID 21183079, PMID 19468303, PMID 23806337, PMID 9215542